HNRNPUL2: innate immunity interactions
Curated in InnateDB. Organism: Homo sapiens.

EEB physically associates with HNRNPUL2 (physical association). anti bait coimmunoprecipitation, epithelial cell, prostate gland, PMID 24457600
RNF2 (RING1B) physically associates with HNRNPUL2 (physical association). anti bait coimmunoprecipitation, epithelial cell, prostate gland, PMID 24457600